Dithiothreitol
Danio rerio, Comparative Toxicogenomics Database, MeSH D004229

Interactions in context:
- Dithiothreitol inhibits the reaction [Mercuric Chloride results in decreased activity of ADA protein] (PMID 20226812)
